Iopanoic Acid
Rattus norvegicus, Comparative Toxicogenomics Database, MeSH D007480

Iopanoic Acid results in decreased expression of protein:
- Ucp1 (PMID 11521740)
